Organism: Staphylococcus aureus (strain Mu3 / ATCC 700698)

Sub-pathway: L-tryptophan from chorismate
Step 2 of 5: Anthranilate phosphoribosyltransferase, gene trpD (SAHV_1357), UniProt A7X232, EC 2.4.2.18
  N-(5-phospho-beta-D-ribosyl)anthranilate + diphosphate = 5-phospho-alpha-D-ribose 1-diphosphate + anthranilate [RHEA:11768]
  Cofactors: Mg(2+)
  Function: Catalyzes the transfer of the phosphoribosyl group of 5-phosphorylribose-1-pyrophosphate (PRPP) to anthranilate to yield N-(5'-phosphoribosyl)-anthranilate (PRA).
  Evidence for the pathway: by sequence model
Step 3 of 5: N-(5'-phosphoribosyl)anthranilate isomerase, gene trpF (SAHV_1359), UniProt A7X235, EC 5.3.1.24
  N-(5-phospho-beta-D-ribosyl)anthranilate = 1-(2-carboxyphenylamino)-1-deoxy-D-ribulose 5-phosphate [RHEA:21540]
  Evidence for the pathway: by sequence model
Step 4 of 5: Indole-3-glycerol phosphate synthase, gene trpC (SAHV_1358), UniProt A7X234, EC 4.1.1.48
  1-(2-carboxyphenylamino)-1-deoxy-D-ribulose 5-phosphate + H(+) = (1S,2R)-1-C-(indol-3-yl)glycerol 3-phosphate + CO2 + H2O [RHEA:23476]
  Evidence for the pathway: by sequence model
Step 5 of 5: Tryptophan synthase alpha chain, gene trpA (SAHV_1361), UniProt A7X240, EC 4.2.1.20
  (1S,2R)-1-C-(indol-3-yl)glycerol 3-phosphate + L-serine = D-glyceraldehyde 3-phosphate + L-tryptophan + H2O [RHEA:10532]
  Function: The alpha subunit is responsible for the aldol cleavage of indoleglycerol phosphate to indole and glyceraldehyde 3-phosphate.
  Evidence for the pathway: by sequence model
Step 5 of 5: Tryptophan synthase beta chain, gene trpB (SAHV_1360), UniProt A7X238, EC 4.2.1.20
  (1S,2R)-1-C-(indol-3-yl)glycerol 3-phosphate + L-serine = D-glyceraldehyde 3-phosphate + L-tryptophan + H2O [RHEA:10532]
  Cofactors: pyridoxal 5'-phosphate
  Evidence for the pathway: by sequence model

Pathway: L-tryptophan biosynthesis (amino-acid biosynthesis) in Staphylococcus aureus (strain Mu3 / ATCC 700698).
